Compound: 4-Carboxy-2-oxo-3-hexenedioate
KEGG compound C05364

[Properties]
Formula: C7H6O7
Exact mass: 202.0114
Mol weight: 202.12

[Reactions]
4-Carboxy-2-oxo-3-hexenedioate <=> (1E,3E)-4-Hydroxybuta-1,3-diene-1,2,4-tricarboxylate (R04482, EC 5.3.3.10)
4-Carboxy-4-hydroxy-2-oxoadipate <=> 4-Carboxy-2-oxo-3-hexenedioate + H2O (R04781, EC 4.2.1.80)

[Cross-references]
PubChem: 7739
ChEBI: 142690 1794
PDB-CCD: HJ7[PDBj]
NIKKAJI: J2.374.675A
